Reaction: H2O + Phenylglyoxylyl-CoA <-> Coenzyme A + alpha-Oxo-benzeneacetic acid (SABIO-RK)